PRDM15: pathway-derived functional interactions
Reactome functional interaction network. Organism: Homo sapiens.

PRDM15 is acted on by [expression control] ZBTB7A.